Dorsal root ganglion development enabled by flvcr1 Drer
Organism: Danio rerio
Type: Gene Ontology causal activity model

Activities:
1. activity of flvcr1 [mutant phenotype: PMID 41691085]
   is causally upstream of or within dorsal root ganglion development [mutant phenotype: PMID 41691085]

2. activity of flvcr1 [mutant phenotype: PMID 41691085]
   is causally upstream of or within locomotion [mutant phenotype: PMID 41691085]

3. activity of flvcr1 [mutant phenotype: PMID 41691085]
   is causally upstream of or within thigmotaxis [mutant phenotype: PMID 41691085]

Gene products: flvcr1